Predicted mechanism after administering TCN in the liver
Beneficial Effect of Taraxacum coreanum Nakai via the Activation of LKB1-AMPK Signaling Pathway on Obesity. Mi-Rae Shin, et al. Evid Based Complement Alternat Med. 2021;2021:6655599. PMC7834777, F8

Automatic matches of the figure's words to Homo sapiens gene names (unchecked): PPARA, UCP2, MICE
